Organism: Arabidopsis thaliana
Source: PlantRegMap (part 2 of 2)

- RPL12-A (AT3G27830), ribosomal protein L12-A: ChIP-seq (seedling)
- RPL12-C (AT3G27850), ribosomal protein L12-C: ChIP-seq (seedling)
- AT3G27884, ncRNA: ChIP-seq (seedling)
- UVH3 (AT3G28030), 5'-3' exonuclease family protein: ChIP-seq (seedling)
- AT3G28200, Peroxidase superfamily protein: ChIP-seq (seedling)
- AT3G29000, Calcium-binding EF-hand family protein: ChIP-seq (seedling)
- TES (AT3G43210), ATP binding microtubule motor family protein: ChIP-seq (seedling)
- AAO2 (AT3G43600), aldehyde oxidase 2: ChIP-seq (seedling)
- CEF (AT3G44340), uncharacterized protein: ChIP-seq (seedling)
- AT3G44510, alpha/beta-Hydrolases superfamily protein: ChIP-seq (seedling)
- AT3G44610, Protein kinase superfamily protein: ChIP-seq (seedling)
- FAMT (AT3G44860), farnesoic acid carboxyl-O-methyltransferase: ChIP-seq (seedling)
- AT3G45660, Major facilitator superfamily protein: ChIP-seq (seedling)
- AT3G45710, Major facilitator superfamily protein: ChIP-seq (seedling)
- AT3G45730, uncharacterized protein: ChIP-seq (seedling)
- HERK1 (AT3G46290), hercules receptor kinase 1: ChIP-seq (seedling)
- CRR2 (AT3G46790), Tetratricopeptide repeat (TPR)-like superfamily protein: ChIP-seq (seedling)
- AT3G47000, Glycosyl hydrolase family protein: ChIP-seq (seedling)
- AT3G47210, hypothetical protein (DUF247): ChIP-seq (seedling)
- AT3G47250, transmembrane protein, putative (DUF247): ChIP-seq (seedling)
- AT3G48140, B12D protein: ChIP-seq (seedling)
- APC8 (AT3G48150), anaphase-promoting complex subunit 8: ChIP-seq (seedling)
- AT3G48275, tRNA-Thr: ChIP-seq (seedling)
- AT3G48450, RPM1-interacting protein 4 (RIN4) family protein: ChIP-seq (seedling)
- AT3G48540, Cytidine/deoxycytidylate deaminase family protein: ChIP-seq (seedling)
- AT3G48660, transmembrane protein, putative (DUF 3339): ChIP-seq (seedling)
- CXE13 (AT3G48700), carboxyesterase 13: ChIP-seq (seedling)
- AT3G49270, extensin-like protein: ChIP-seq (seedling)
- AT3G49410, Transcription factor IIIC, subunit 5: ChIP-seq (seedling)
- RDR6 (AT3G49500), RNA-dependent RNA polymerase 6: ChIP-seq (seedling)
- AT3G49550, uncharacterized protein: ChIP-seq (seedling)
- AT3G49725, GTP-binding protein, HflX: ChIP-seq (seedling)
- AT3G50190, transmembrane protein, putative (DUF247): ChIP-seq (seedling)
- AT3G51280, Tetratricopeptide repeat (TPR)-like superfamily protein: ChIP-seq (seedling)
- AT3G51390, DHHC-type zinc finger family protein: ChIP-seq (seedling)
- AT3G51650, stress response NST1-like protein: ChIP-seq (seedling)
- AT3G51890, Clathrin light chain protein: ChIP-seq (seedling)
- AT3G52220, leukocyte immunoglobulin-like receptor family A protein: ChIP-seq (seedling)
- CYP76G1 (AT3G52970), cytochrome P450, family 76, subfamily G, polypeptide 1: ChIP-seq (seedling)
- AT3G53640, Protein kinase superfamily protein: ChIP-seq (seedling)
- AT3G53650, Histone superfamily protein: ChIP-seq (seedling)
- AT3G53890, Ribosomal protein S21e: ChIP-seq (seedling)
- AT3G54120, Reticulon family protein: ChIP-seq (seedling)
- RGD3 (AT3G54280), ROOT GROWTH DEFECTIVE 3: ChIP-seq (seedling)
- RPB5E (AT3G54490), RNA polymerase II fifth largest subunit, E: ChIP-seq (seedling)
- AT3G54510, Early-responsive to dehydration stress protein (ERD4): ChIP-seq (seedling)
- GR (AT3G54660), glutathione reductase: ChIP-seq (seedling)
- AT3G54750, downstream neighbor of Son: ChIP-seq (seedling)
- PUB14 (AT3G54850), plant U-box 14: ChIP-seq (seedling)
- CXIP1 (AT3G54900), CAX interacting protein 1: ChIP-seq (seedling)
- SMZ (AT3G54990), Integrase-type DNA-binding superfamily protein: ChIP-seq (seedling)
- TT5 (AT3G55120), Chalcone-flavanone isomerase family protein: ChIP-seq (seedling)
- AT3G55240, Plant protein 1589 of unknown function: ChIP-seq (seedling)
- AT3G55580, Regulator of chromosome condensation (RCC1) family protein: ChIP-seq (seedling)
- ROPGEF6 (AT3G55660), ROP (rho of plants) guanine nucleotide exchange factor 6: ChIP-seq (seedling)
- AT3G55780, Glycosyl hydrolase superfamily protein: ChIP-seq (seedling)
- AT3G55940, Phosphoinositide-specific phospholipase C family protein: ChIP-seq (seedling)
- BZIP49 (AT3G56660), basic region/leucine zipper motif protein 49: ChIP-seq (seedling)
- AT3G57060, binding protein: ChIP-seq (seedling)
- AT3G57100, transmembrane protein, putative (DUF677): ChIP-seq (seedling)
- AT3G57110, exonuclease V: ChIP-seq (seedling)
- SDP1-LIKE (AT3G57140), sugar-dependent 1-like protein: ChIP-seq (seedling)
- EIF3E (AT3G57290), eukaryotic translation initiation factor 3E: ChIP-seq (seedling)
- INO80 (AT3G57300), DNA helicase INO80-like protein: ChIP-seq (seedling)
- AT3G57420, transmembrane protein, putative (DUF288): ChIP-seq (seedling)
- AT3G57710, Protein kinase superfamily protein: ChIP-seq (seedling)
- AT3G57720, Protein kinase superfamily protein: ChIP-seq (seedling)
- AT3G58180, ARM repeat superfamily protein: ChIP-seq (seedling)
- LBD29 (AT3G58190), lateral organ boundaries-domain 29: ChIP-seq (seedling)
- AT3G58600, Adaptin ear-binding coat-associated protein 1 NECAP-1: ChIP-seq (seedling)
- AT3G58610, ketol-acid reductoisomerase: ChIP-seq (seedling)
- CSY2 (AT3G58750), citrate synthase 2: ChIP-seq (seedling)
- UTR6 (AT3G59360), UDP-galactose transporter 6: ChIP-seq (seedling)
- CR4 (AT3G59420), crinkly4: ChIP-seq (seedling)
- SAC9 (AT3G59770), sacI homology domain-containing protein / WW domain-containing protein: ChIP-seq (seedling)
- AT3G60050, Pentatricopeptide repeat (PPR) superfamily protein: ChIP-seq (seedling)
- AT3G60060, NAD(P)-binding Rossmann-fold superfamily protein: ChIP-seq (seedling)
- AT3G60897: ChIP-seq (seedling)
- AT3G61010, Ferritin/ribonucleotide reductase-like family protein: ChIP-seq (seedling)
- AT3G61700, helicase with zinc finger protein: ChIP-seq (seedling)
- AT3G62240, RING/U-box superfamily protein: ChIP-seq (seedling)
- UBQ5 (AT3G62250), ubiquitin 5: ChIP-seq (seedling)
- AT3G62360, Carbohydrate-binding-like fold: ChIP-seq (seedling)
- AT3G62380, F-box/associated interaction domain protein: ChIP-seq (seedling)
- AT3G62470, Pentatricopeptide repeat (PPR) superfamily protein: ChIP-seq (seedling)
- AT3G62590, alpha/beta-Hydrolases superfamily protein: ChIP-seq (seedling)
- AT3G62630, stress response NST1-like protein (DUF1645): ChIP-seq (seedling)
- RANGAP1 (AT3G63130), RAN GTPase activating protein 1: ChIP-seq (seedling)
- AT3G63270, nuclease: ChIP-seq (seedling)
- BIL4 (AT3G63310), Bax inhibitor-1 family protein: ChIP-seq (seedling)
- AT-HSFA7B (AT3G63350), winged-helix DNA-binding transcription factor family protein: ChIP-seq (seedling)
- AT3G63360, defensin-like protein: ChIP-seq (seedling)
- OTP86 (AT3G63370), Tetratricopeptide repeat (TPR)-like superfamily protein: ChIP-seq (seedling)
- BRCA2(IV) (AT4G00020), BREAST CANCER 2 like 2A: ChIP-seq (seedling)
- DGD2 (AT4G00550), digalactosyl diacylglycerol deficient 2: ChIP-seq (seedling)
- AT4G00840, DHHC-type zinc finger family protein: ChIP-seq (seedling)
- GIF3 (AT4G00850), GRF1-interacting factor 3: ChIP-seq (seedling)
- AT4G01760, Cysteine/Histidine-rich C1 domain family protein: ChIP-seq (seedling)
- AT4G01810, Sec23/Sec24 protein transport family protein: ChIP-seq (seedling)
- AT4G01870, tolB protein-like protein: ChIP-seq (seedling)
- AT4G01920, Cysteine/Histidine-rich C1 domain family protein: ChIP-seq (seedling)
- AT4G02090, multidrug resistance protein ABC transporter family protein: ChIP-seq (seedling)
- SYP42 (AT4G02195), syntaxin of plants 42: ChIP-seq (seedling)
- AT4G02200, Drought-responsive family protein: ChIP-seq (seedling)
- AT4G02620, vacuolar ATPase subunit F family protein: ChIP-seq (seedling)
- WDR5b (AT4G02730), Transducin/WD40 repeat-like superfamily protein: ChIP-seq (seedling)
- AT4G02800, GRIP/coiled-coil protein: ChIP-seq (seedling)
- ABP1 (AT4G02980), endoplasmic reticulum auxin binding protein 1: ChIP-seq (seedling)
- BSM (AT4G02990), Mitochondrial transcription termination factor family protein: ChIP-seq (seedling)
- AOP1 (AT4G03070), 2-oxoglutarate (2OG) and Fe(II)-dependent oxygenase superfamily protein: ChIP-seq (seedling)
- AT4G03100, Rho GTPase activating protein with PAK-box/P21-Rho-binding domain-containing protein: ChIP-seq (seedling)
- AT4G03260, Outer arm dynein light chain 1 protein: ChIP-seq (seedling)
- Tic20-IV (AT4G03320), translocon at the inner envelope membrane of chloroplasts 20-IV: ChIP-seq (seedling)
- AT4G03380, uncharacterized protein: ChIP-seq (seedling)
- ATHM2 (AT4G03520), Thioredoxin superfamily protein: ChIP-seq (seedling)
- PMP22 (AT4G04470), Peroxisomal membrane 22 kDa (Mpv17/PMP22) family protein: ChIP-seq (seedling)
- AT4G04480, F-box protein with a domain protein: ChIP-seq (seedling)
- PSBQ-2 (AT4G05180), photosystem II subunit Q-2: ChIP-seq (seedling)
- AT4G05460, RNI-like superfamily protein: ChIP-seq (seedling)
- AT4G08310, DNA ligase: ChIP-seq (seedling)
- AT4G09060, uncharacterized protein: ChIP-seq (seedling)
- AT4G09520, Cofactor-independent phosphoglycerate mutase: ChIP-seq (seedling)
- AT4G09580, SNARE associated Golgi protein family: ChIP-seq (seedling)
- ATHSP22.0 (AT4G10250), HSP20-like chaperones superfamily protein: ChIP-seq (seedling)
- AT4G10370, Cysteine/Histidine-rich C1 domain family protein: ChIP-seq (seedling)
- AT4G10500, 2-oxoglutarate (2OG) and Fe(II)-dependent oxygenase superfamily protein: ChIP-seq (seedling)
- AT4G11000, Ankyrin repeat family protein: ChIP-seq (seedling)
- AT4G11190, Disease resistance-responsive (dirigent-like protein) family protein: ChIP-seq (seedling)
- AT4G11670, DNA topoisomerase 4 subunit B (DUF810): ChIP-seq (seedling)
- AT4G11860, FAM63A-like protein (DUF544): ChIP-seq (seedling)
- CYP706A7 (AT4G12330), cytochrome P450, family 706, subfamily A, polypeptide 7: ChIP-seq (seedling)
- YUC2 (AT4G13260), Flavin-binding monooxygenase family protein: ChIP-seq (seedling)
- AT4G13500, uncharacterized protein: ChIP-seq (seedling)
- AMT1;1 (AT4G13510), ammonium transporter 1;1: ChIP-seq (seedling)
- AT4G13780, methionine-tRNA ligase, putative / methionyl-tRNA synthetase, putative / MetRS: ChIP-seq (seedling)
- RHF1A (AT4G14220), RING-H2 group F1A: ChIP-seq (seedling)
- AT4G14230, CBS domain protein with a domain protein (DUF21): ChIP-seq (seedling)
- AT4G14320, Zinc-binding ribosomal protein family protein: ChIP-seq (seedling)
- AT4G14330, P-loop containing nucleoside triphosphate hydrolases superfamily protein: ChIP-seq (seedling)
- AT4G14730, Bax inhibitor-1 family protein: ChIP-seq (seedling)
- IQD19 (AT4G14750), IQ-domain 19: ChIP-seq (seedling)
- AT4G14805, Bifunctional inhibitor/lipid-transfer protein/seed storage 2S albumin superfamily protein: ChIP-seq (seedling)
- AO1 (AT4G14940), amine oxidase 1: ChIP-seq (seedling)
- ABCG43 (AT4G15236), ABC-2 and Plant PDR ABC-type transporter family protein: ChIP-seq (seedling)
- AT4G15240, glycosyltransferase (DUF604): ChIP-seq (seedling)
- CYP702A6 (AT4G15396), cytochrome P450, family 702, subfamily A, polypeptide 6: ChIP-seq (seedling)
- BIA1 (AT4G15400), HXXXD-type acyl-transferase family protein: ChIP-seq (seedling)
- RTL1 (AT4G15417), RNAse THREE-like protein 1: ChIP-seq (seedling)
- AT4G15840, BTB/POZ domain-containing protein: ChIP-seq (seedling)
- ADA2B (AT4G16420), ADA2 2B: ChIP-seq (seedling)
- AT4G16444, tail-anchored protein insertion receptor WRB-like protein: ChIP-seq (seedling)
- AT4G16680, P-loop containing nucleoside triphosphate hydrolases superfamily protein: ChIP-seq (seedling)
- AT4G16765, 2-oxoglutarate (2OG) and Fe(II)-dependent oxygenase superfamily protein: ChIP-seq (seedling)
- AT4G17180, O-Glycosyl hydrolases family 17 protein: ChIP-seq (seedling)
- AT4G17245, RING/U-box superfamily protein: ChIP-seq (seedling)
- TIP2;2 (AT4G17340), tonoplast intrinsic protein 2;2: ChIP-seq (seedling)
- AT4G17390, Ribosomal protein L23/L15e family protein: ChIP-seq (seedling)
- AT4G17470, alpha/beta-Hydrolases superfamily protein: ChIP-seq (seedling)
- AT4G17540, dynamin: ChIP-seq (seedling)
- TRANS11 (AT4G18270), translocase 11: ChIP-seq (seedling)
- KAT2 (AT4G18290), potassium channel KAT1-like protein: ChIP-seq (seedling)
- AT4G19010, AMP-dependent synthetase and ligase family protein: ChIP-seq (seedling)
- CMT2 (AT4G19020), chromomethylase 2: ChIP-seq (seedling)
- AT4G19180, GDA1/CD39 nucleoside phosphatase family protein: ChIP-seq (seedling)
- CYP707A1 (AT4G19230), cytochrome P450, family 707, subfamily A, polypeptide 1: ChIP-seq (seedling)
- AT4G19985, Acyl-CoA N-acyltransferases (NAT) superfamily protein: ChIP-seq (seedling)
- TUB9 (AT4G20890), tubulin beta-9 chain: ChIP-seq (seedling)
- AT4G21020, Late embryogenesis abundant protein (LEA) family protein: ChIP-seq (seedling)
- AT4G21213, uncharacterized protein: ChIP-seq (seedling)
- ATK1 (AT4G21270), kinesin 1: ChIP-seq (seedling)
- AT4G21310, transmembrane protein, putative (DUF1218): ChIP-seq (seedling)
- AT4G21500, uncharacterized protein: ChIP-seq (seedling)
- SPHK2 (AT4G21534), Diacylglycerol kinase family protein: ChIP-seq (seedling)
- MSRB9 (AT4G21850), methionine sulfoxide reductase B9: ChIP-seq (seedling)
- AT4G22440, uncharacterized protein: ChIP-seq (seedling)
- AT4G22940, Protein kinase superfamily protein: ChIP-seq (seedling)
- RBL7 (AT4G23070), RHOMBOID-like protein 7: ChIP-seq (seedling)
- CRK11 (AT4G23190), cysteine-rich RLK (RECEPTOR-like protein kinase) 11: ChIP-seq (seedling)
- WRKY53 (AT4G23810), WRKY family transcription factor: ChIP-seq (seedling)
- AT4G23960, F-box family protein: ChIP-seq (seedling)
- AT4G24200, Transcription elongation factor (TFIIS) family protein: ChIP-seq (seedling)
- AT4G24700, uncharacterized protein: ChIP-seq (seedling)
- ATGP4 (AT4G24990), Ubiquitin family protein: ChIP-seq (seedling)
- MSH3 (AT4G25540), homolog of DNA mismatch repair protein MSH3: ChIP-seq (seedling)
- AT4G25550, Cleavage/polyadenylation specificity factor, 25kDa subunit: ChIP-seq (seedling)
- AT4G25719, ncRNA: ChIP-seq (seedling)
- AT4G26190, Haloacid dehalogenase-like hydrolase (HAD) superfamily protein: ChIP-seq (seedling)
- AT4G26230, Ribosomal protein L31e family protein: ChIP-seq (seedling)
- AT4G26255, ncRNA: ChIP-seq (seedling)
- AT4G26370, antitermination NusB domain-containing protein: ChIP-seq (seedling)
- AT4G26480, RNA-binding KH domain-containing protein: ChIP-seq (seedling)
- AT4G26483, nicotianamine synthase: ChIP-seq (seedling)
- AT4G26488, ncRNA: ChIP-seq (seedling)
- BGLU9 (AT4G27820), beta glucosidase 9: ChIP-seq (seedling)
- AT4G27850, Glycine-rich protein family: ChIP-seq (seedling)
- AAC3 (AT4G28390), ADP/ATP carrier 3: ChIP-seq (seedling)
- NAC074 (AT4G28530), NAC domain containing protein 74: ChIP-seq (seedling)
- AT4G28652, ncRNA: ChIP-seq (seedling)
- AT4G28790, basic helix-loop-helix (bHLH) DNA-binding superfamily protein: ChIP-seq (seedling)
- AT4G29000, Tesmin/TSO1-like CXC domain-containing protein: ChIP-seq (seedling)
- AT4G29100, basic helix-loop-helix (bHLH) DNA-binding superfamily protein: ChIP-seq (seedling)
- AT4G29110, cotton fiber protein: ChIP-seq (seedling)
- AT4G29390, Ribosomal protein S30 family protein: ChIP-seq (seedling)
- AT4G29400, oxidoreductase/transition metal ion-binding protein (DUF3531): ChIP-seq (seedling)
- CFIM-25 (AT4G29820), homolog of CFIM-25: ChIP-seq (seedling)
- MTO2 (AT4G29840), Pyridoxal-5'-phosphate-dependent enzyme family protein: ChIP-seq (seedling)
- AT4G30170, Peroxidase family protein: ChIP-seq (seedling)
- BRS1 (AT4G30610), alpha/beta-Hydrolases superfamily protein: ChIP-seq (seedling)
- AT4G30680, Initiation factor eIF-4 gamma, MA3: ChIP-seq (seedling)
- SDG4 (AT4G30860), SET domain group 4: ChIP-seq (seedling)
- AT4G31240, protein kinase C-like zinc finger protein: ChIP-seq (seedling)
- AT4G31248, ncRNA: ChIP-seq (seedling)
- AT4G31330, transmembrane protein, putative (Protein of unknown function, DUF599): ChIP-seq (seedling)
- AT4G31490, Coatomer, beta subunit: ChIP-seq (seedling)
- AT4G31740, Sec1/munc18-like (SM) proteins superfamily: ChIP-seq (seedling)
- AT4G31980, PPPDE thiol peptidase family protein: ChIP-seq (seedling)
- AT4G32350, Regulator of Vps4 activity in the MVB pathway protein: ChIP-seq (seedling)
- MEF8S (AT4G32450), Pentatricopeptide repeat (PPR) superfamily protein: ChIP-seq (seedling)
- AT4G32530, ATPase, F0/V0 complex, subunit C protein: ChIP-seq (seedling)
- ADR1-L1 (AT4G33300), ADR1-like 1: ChIP-seq (seedling)
- AT4G33400, Vacuolar import/degradation, Vid27-related protein: ChIP-seq (seedling)
- SPPL1 (AT4G33410), SIGNAL PEPTIDE PEPTIDASE-LIKE 1: ChIP-seq (seedling)
- AT4G33540, metallo-beta-lactamase family protein: ChIP-seq (seedling)
- AT4G33770, Inositol 1,3,4-trisphosphate 5/6-kinase family protein: ChIP-seq (seedling)
- SEP1 (AT4G34190), K-box region and MADS-box transcription factor family protein: ChIP-seq (seedling)
- RRTF1 (AT4G34410), redox responsive transcription factor 1: ChIP-seq (seedling)
- CIB1 (AT4G34530), cryptochrome-interacting basic-helix-loop-helix 1: ChIP-seq (seedling)
- AT4G34540, NmrA-like negative transcriptional regulator family protein: ChIP-seq (seedling)
- AVA-P1 (AT4G34720), ATPase, F0/V0 complex, subunit C protein: ChIP-seq (seedling)
- AT4G34810, SAUR-like auxin-responsive protein family: ChIP-seq (seedling)
- AT4G34950, Major facilitator superfamily protein: ChIP-seq (seedling)
- AT4G35985, Senescence/dehydration-associated protein-like protein: ChIP-seq (seedling)
- AT4G35987, S-adenosyl-L-methionine-dependent methyltransferases superfamily protein: ChIP-seq (seedling)
- AT4G36105, polyamine-modulated factor 1-binding protein: ChIP-seq (seedling)
- AT4G36140, disease resistance protein (TIR-NBS-LRR class): ChIP-seq (seedling)
- AT4G36390, Methylthiotransferase: ChIP-seq (seedling)
- EMB2754 (AT4G36630), Vacuolar sorting protein 39: ChIP-seq (seedling)
- AT4G36635, tRNA-Ile: ChIP-seq (seedling)
- HOS3-1 (AT4G36830), GNS1/SUR4 membrane protein family: ChIP-seq (seedling)
- LEJ2 (AT4G36910), Cystathionine beta-synthase (CBS) family protein: ChIP-seq (seedling)
- AT4G37110, Zinc-finger domain of monoamine-oxidase A repressor R1: ChIP-seq (seedling)
- AT4G37280, MRG family protein: ChIP-seq (seedling)
- CYCD5;1 (AT4G37630), cyclin d5;1: ChIP-seq (seedling)
- AT4G38010, Pentatricopeptide repeat (PPR-like) superfamily protein: ChIP-seq (seedling)
- LAZ1 (AT4G38360), organic solute transporter ostalpha protein (DUF300): ChIP-seq (seedling)
- AT4G39130, Dehydrin family protein: ChIP-seq (seedling)
- AT4G39380, TSL-kinase interacting-like protein: ChIP-seq (seedling)
- WRKY13 (AT4G39410), WRKY DNA-binding protein 13: ChIP-seq (seedling)
- SAMC1 (AT4G39460), S-adenosylmethionine carrier 1: ChIP-seq (seedling)
- PnsL4 (AT4G39710), FK506-binding protein 16-2: ChIP-seq (seedling)
- AT4G39795, hypothetical protein (DUF581): ChIP-seq (seedling)
- AT4G39955, alpha/beta-Hydrolases superfamily protein: ChIP-seq (seedling)
- AT5G01030, enolase, putative (DUF3527): ChIP-seq (seedling)
- AT5G01420, Glutaredoxin family protein: ChIP-seq (seedling)
- APD2 (AT5G01450), RING/U-box superfamily protein: ChIP-seq (seedling)
- AT5G01470, S-adenosyl-L-methionine-dependent methyltransferases superfamily protein: ChIP-seq (seedling)
- BRCA2B (AT5G01630), BRCA2-like B: ChIP-seq (seedling)
- UNE18 (AT5G02100), Oxysterol-binding family protein: ChIP-seq (seedling)
- PCS1 (AT5G02190), Eukaryotic aspartyl protease family protein: ChIP-seq (seedling)
- AT5G02570, Histone superfamily protein: ChIP-seq (seedling)
- CDL1 (AT5G02800), Protein kinase superfamily protein: ChIP-seq (seedling)
- LCL1 (AT5G02840), LHY/CCA1-like 1: ChIP-seq (seedling)
- AT5G02870, Ribosomal protein L4/L1 family: ChIP-seq (seedling)
- IMPA-9 (AT5G03070), importin alpha isoform 9: ChIP-seq (seedling)
- P58IPK (AT5G03160), DnaJ P58IPK-like protein: ChIP-seq (seedling)
- AT5G03350, Legume lectin family protein: ChIP-seq (seedling)
- PTL (AT5G03680), Duplicated homeodomain-like superfamily protein: ChIP-seq (seedling)
- AT5G03970, F-box associated ubiquitination effector family protein: ChIP-seq (seedling)
- BHLH101 (AT5G04150), basic helix-loop-helix (bHLH) DNA-binding superfamily protein: ChIP-seq (seedling)
- AT5G04270, DHHC-type zinc finger family protein: ChIP-seq (seedling)
- AT5G04500, glycosyltransferase family protein 47: ChIP-seq (seedling)
- AT5G05200, Protein kinase superfamily protein: ChIP-seq (seedling)
- AT5G05370, Cytochrome b-c1 complex, subunit 8 protein: ChIP-seq (seedling)
- AT5G05435, ncRNA: ChIP-seq (seedling)
- NFXL2 (AT5G05660), NF-X1-type zinc finger protein NFXL2: ChIP-seq (seedling)
- DFB (AT5G05980), DHFS-FPGS homolog B: ChIP-seq (seedling)
- PRA1.A2 (AT5G05987), prenylated RAB acceptor 1.A2: ChIP-seq (seedling)
- AT5G05990, Mitochondrial glycoprotein family protein: ChIP-seq (seedling)
- CYC1BAT (AT5G06150), Cyclin family protein: ChIP-seq (seedling)
- AT5G06220, LETM1-like protein: ChIP-seq (seedling)
- AT5G06280, uncharacterized protein: ChIP-seq (seedling)
- 2-Cys Prx B (AT5G06290), 2-cysteine peroxiredoxin B: ChIP-seq (seedling)
- AT5G06430, Thioredoxin superfamily protein: ChIP-seq (seedling)
- AT5G06570, alpha/beta-Hydrolases superfamily protein: ChIP-seq (seedling)
- LEA4-5 (AT5G06760), Late Embryogenesis Abundant 4-5: ChIP-seq (seedling)
- AT5G06865, ncRNA: ChIP-seq (seedling)
- PGIP2 (AT5G06870), polygalacturonase inhibiting protein 2: ChIP-seq (seedling)
- AT5G07090, Ribosomal protein S4 (RPS4A) family protein: ChIP-seq (seedling)
- WRKY26 (AT5G07100), WRKY DNA-binding protein 26: ChIP-seq (seedling)
- DGK1 (AT5G07920), diacylglycerol kinase1: ChIP-seq (seedling)
- AT5G08050, wiskott-aldrich syndrome family protein, putative (DUF1118): ChIP-seq (seedling)
- AT5G08060, furry: ChIP-seq (seedling)
- HEMC (AT5G08280), hydroxymethylbilane synthase: ChIP-seq (seedling)
- AT5G08450, zinc finger CCCH domain protein: ChIP-seq (seedling)
- AT5G08460, GDSL-like Lipase/Acylhydrolase superfamily protein: ChIP-seq (seedling)
- CI51 (AT5G08530), 51 kDa subunit of complex I: ChIP-seq (seedling)
- AT5G08565, Transcription initiation Spt4-like protein: ChIP-seq (seedling)
- AT5G08580, Calcium-binding EF hand family protein: ChIP-seq (seedling)
- KIWI (AT5G09250), ssDNA-binding transcriptional regulator: ChIP-seq (seedling)
- AT5G09445, uncharacterized protein: ChIP-seq (seedling)
- MTHSC70-2 (AT5G09590), mitochondrial HSO70 2: ChIP-seq (seedling)
- AT5G10350, RNA-binding (RRM/RBD/RNP motifs) family protein: ChIP-seq (seedling)
- AT5G10745, uncharacterized protein: ChIP-seq (seedling)
- AT5G10820, Major facilitator superfamily protein: ChIP-seq (seedling)
- AT5G11750, Ribosomal protein L19 family protein: ChIP-seq (seedling)
- AT5G11980, conserved oligomeric Golgi complex component-related / COG complex component-like protein: ChIP-seq (seedling)
- AT5G12010, nuclease: ChIP-seq (seedling)
- DiT1 (AT5G12860), dicarboxylate transporter 1: ChIP-seq (seedling)
- ABO1 (AT5G13680), IKI3 family protein: ChIP-seq (seedling)
- ZIFL1 (AT5G13750), zinc induced facilitator-like 1: ChIP-seq (seedling)
- AT5G14011: ChIP-seq (seedling)
- PHT3;1 (AT5G14040), phosphate transporter 3;1: ChIP-seq (seedling)
- AT5G14360, Ubiquitin-like superfamily protein: ChIP-seq (seedling)
- AT5G15060, Lateral organ boundaries (LOB) domain family protein: ChIP-seq (seedling)
- CLPB3 (AT5G15450), casein lytic proteinase B3: ChIP-seq (seedling)
- AT5G16090, RAD23 UV excision repair family protein: ChIP-seq (seedling)
- AT5G16210, HEAT repeat-containing protein: ChIP-seq (seedling)
- AT5G16640, Pentatricopeptide repeat (PPR) superfamily protein: ChIP-seq (seedling)
- TERT (AT5G16850), telomerase reverse transcriptase: ChIP-seq (seedling)
- AT5G16860, Tetratricopeptide repeat (TPR)-like superfamily protein: ChIP-seq (seedling)
- AT5G17070, serine/threonine-protein phosphatase 4 regulatory subunit-like protein: ChIP-seq (seedling)
- APG5 (AT5G17290), autophagy protein Apg5 family: ChIP-seq (seedling)
- AT5G17590, Putative membrane lipoprotein: ChIP-seq (seedling)
- TRP1 (AT5G17990), tryptophan biosynthesis 1: ChIP-seq (seedling)
- AT5G18760, RING/U-box superfamily protein: ChIP-seq (seedling)
- LUL3 (AT5G19080), RING/U-box superfamily protein: ChIP-seq (seedling)
- AT5G19440, NAD(P)-binding Rossmann-fold superfamily protein: ChIP-seq (seedling)
- CDPK19 (AT5G19450), calcium-dependent protein kinase 19: ChIP-seq (seedling)
- AT5G19540, thermosome subunit gamma: ChIP-seq (seedling)
- AT5G19570, uncharacterized protein: ChIP-seq (seedling)
- STT3A (AT5G19690), staurosporin and temperature sensitive 3-like A: ChIP-seq (seedling)
- AT5G19730, Pectin lyase-like superfamily protein: ChIP-seq (seedling)
- AT5G19800, hydroxyproline-rich glycoprotein family protein: ChIP-seq (seedling)
- AT5G19870, transmembrane epididymal protein (DUF716): ChIP-seq (seedling)
- AT5G19875, uncharacterized protein: ChIP-seq (seedling)
- AT5G19950, tudor domain protein (DUF1767): ChIP-seq (seedling)
- AT5G20060, alpha/beta-Hydrolases superfamily protein: ChIP-seq (seedling)
- AT5G20120, testis- and ovary-specific PAZ domain protein: ChIP-seq (seedling)
- AL5 (AT5G20510), alfin-like 5: ChIP-seq (seedling)
- AT5G20660, Zn-dependent exopeptidases superfamily protein: ChIP-seq (seedling)
- AT5G20810, SAUR-like auxin-responsive protein family: ChIP-seq (seedling)
- MS3 (AT5G20980), methionine synthase 3: ChIP-seq (seedling)
- AT5G21222, protein kinase family protein: ChIP-seq (seedling)
- NdhU (AT5G21430), Chaperone DnaJ-domain superfamily protein: ChIP-seq (seedling)
- YLMG2 (AT5G21920), YGGT family protein: ChIP-seq (seedling)
- AT5G21950, alpha/beta-Hydrolases superfamily protein: ChIP-seq (seedling)
- AT5G22608, uncharacterized protein: ChIP-seq (seedling)
- AT5G22730, F-box/RNI-like/FBD-like domains-containing protein: ChIP-seq (seedling)
- AT5G23340, RNI-like superfamily protein: ChIP-seq (seedling)
- LCB2 (AT5G23670), long chain base2: ChIP-seq (seedling)
- AT5G23920, uncharacterized protein: ChIP-seq (seedling)
- AT5G23950, Calcium-dependent lipid-binding (CaLB domain) family protein: ChIP-seq (seedling)
- AT5G24010, Protein kinase superfamily protein: ChIP-seq (seedling)
- AT5G24100, Leucine-rich repeat protein kinase family protein: ChIP-seq (seedling)
- AGP41 (AT5G24105), arabinogalactan protein 41: ChIP-seq (seedling)
- SQP2 (AT5G24140), squalene monooxygenase 2: ChIP-seq (seedling)
- SQP1 (AT5G24150), FAD/NAD(P)-binding oxidoreductase family protein: ChIP-seq (seedling)
- AT5G24155, FAD/NAD(P)-binding oxidoreductase family protein: ChIP-seq (seedling)
- ATXR6 (AT5G24330), TRITHORAX-RELATED PROTEIN 6: ChIP-seq (seedling)
- AT5G24810, ABC1 family protein: ChIP-seq (seedling)
- ESE3 (AT5G25190), Integrase-type DNA-binding superfamily protein: ChIP-seq (seedling)
- MIR156f (AT5G26147), ncRNA: ChIP-seq (seedling)
- AT5G26200, Mitochondrial substrate carrier family protein: ChIP-seq (seedling)
- SYP41 (AT5G26980), syntaxin of plants 41: ChIP-seq (seedling)
- DEG14 (AT5G27660), Trypsin family protein with PDZ domain-containing protein: ChIP-seq (seedling)
- AT5G27890, uncharacterized protein: ChIP-seq (seedling)
- BIP1 (AT5G28540), heat shock protein 70 (Hsp 70) family protein: ChIP-seq (seedling)
- RPS1 (AT5G30510), ribosomal protein S1: ChIP-seq (seedling)
- AT5G33300, chromosome-associated kinesin-like protein: ChIP-seq (seedling)
- AT5G35110, uncharacterized protein: ChIP-seq (seedling)
- MIR396b (AT5G35407), ncRNA: ChIP-seq (seedling)
- AT5G36920, uncharacterized protein: ChIP-seq (seedling)
- AT5G36925, uncharacterized protein: ChIP-seq (seedling)
- AT5G36960, uncharacterized protein: ChIP-seq (seedling)
- AT5G37350, Serine/threonine-protein kinase Rio1: ChIP-seq (seedling)
- AT5G37470, hypothetical protein (DUF577): ChIP-seq (seedling)
- RBCS2B (AT5G38420), Ribulose bisphosphate carboxylase (small chain) family protein: ChIP-seq (seedling)
- AT5G38550, Mannose-binding lectin superfamily protein: ChIP-seq (seedling)
- AT5G38700, cotton fiber protein: ChIP-seq (seedling)
- AUG5 (AT5G38880), HAUS augmin-like complex subunit: ChIP-seq (seedling)
- AT5G38890, Nucleic acid-binding, OB-fold-like protein: ChIP-seq (seedling)
- SGR4 (AT5G39510), Vesicle transport v-SNARE family protein: ChIP-seq (seedling)
- AT5G39580, Peroxidase superfamily protein: ChIP-seq (seedling)
- AT5G39670, Calcium-binding EF-hand family protein: ChIP-seq (seedling)
- AT5G40400, Pentatricopeptide repeat (PPR) superfamily protein: ChIP-seq (seedling)
- AT5G41270, RNase P Rpr2/Rpp21 subunit domain protein: ChIP-seq (seedling)
- AT5G41620, intracellular protein transporter USO1-like protein: ChIP-seq (seedling)
- AT5G42510, Disease resistance-responsive (dirigent-like protein) family protein: ChIP-seq (seedling)
- AT5G42655, Disease resistance-responsive (dirigent-like protein) family protein: ChIP-seq (seedling)
- AT5G42880, WEAK CHLOROPLAST MOVEMENT UNDER BLUE LIGHT-like protein (DUF827): ChIP-seq (seedling)
- AT5G43030, Cysteine/Histidine-rich C1 domain family protein: ChIP-seq (seedling)
- ZF3 (AT5G43170), zinc-finger protein 3: ChIP-seq (seedling)
- DCI1 (AT5G43280), delta(3,5),delta(2,4)-dienoyl-CoA isomerase 1: ChIP-seq (seedling)
- AT5G44320, Eukaryotic translation initiation factor 3 subunit 7 (eIF-3): ChIP-seq (seedling)
- AT5G44390, FAD-binding Berberine family protein: ChIP-seq (seedling)
- DUR (AT5G44480), NAD(P)-binding Rossmann-fold superfamily protein: ChIP-seq (seedling)
- AT5G44570, uncharacterized protein: ChIP-seq (seedling)
- MORF4 (AT5G44780), high molecular weight subunit-like glutenin: ChIP-seq (seedling)
- AT5G44910, Toll-Interleukin-Resistance (TIR) domain family protein: ChIP-seq (seedling)
- AT5G45020, Glutathione S-transferase family protein: ChIP-seq (seedling)
- AT5G45275, Major facilitator superfamily protein: ChIP-seq (seedling)
- AT5G45720, AAA-type ATPase family protein: ChIP-seq (seedling)
- AT5G45730, Cysteine/Histidine-rich C1 domain family protein: ChIP-seq (seedling)
- CHLI2 (AT5G45930), magnesium chelatase i2: ChIP-seq (seedling)
- AT5G46150, LEM3 (ligand-effect modulator 3) family protein / CDC50 family protein: ChIP-seq (seedling)
- MCM3 (AT5G46280), Minichromosome maintenance (MCM2/3/5) family protein: ChIP-seq (seedling)
- PGLP2 (AT5G47760), 2-phosphoglycolate phosphatase 2: ChIP-seq (seedling)
- AT5G48290, Heavy metal transport/detoxification superfamily protein: ChIP-seq (seedling)
- ADG1 (AT5G48300), ADP glucose pyrophosphorylase 1: ChIP-seq (seedling)
- GEX2 (AT5G49150), gamete expressed 2: ChIP-seq (seedling)
- EMB3141 (AT5G50390), Pentatricopeptide repeat (PPR-like) superfamily protein: ChIP-seq (seedling)
- AT5G50890, alpha/beta-Hydrolases superfamily protein: ChIP-seq (seedling)
- AT5G51790, basic helix-loop-helix (bHLH) DNA-binding superfamily protein: ChIP-seq (seedling)
- LTI78 (AT5G52310), low-temperature-responsive protein 78 (LTI78) / desiccation-responsive protein 29A (RD29A): ChIP-seq (seedling)
- EDA41 (AT5G52460), FBD, F-box and Leucine Rich Repeat domains containing protein: ChIP-seq (seedling)
- FIB1 (AT5G52470), fibrillarin 1: ChIP-seq (seedling)
- AT5G52750, Heavy metal transport/detoxification superfamily protein: ChIP-seq (seedling)
- AT5G52930, hypothetical protein (DUF295): ChIP-seq (seedling)
- AT5G53080, Tetratricopeptide repeat (TPR)-like superfamily protein: ChIP-seq (seedling)
- ACBP1 (AT5G53470), acyl-CoA binding protein 1: ChIP-seq (seedling)
- GRF7 (AT5G53660), growth-regulating factor 7: ChIP-seq (seedling)
- AT5G53740, uncharacterized protein: ChIP-seq (seedling)
- AT5G53830, VQ motif-containing protein: ChIP-seq (seedling)
- AT5G53880, uncharacterized protein: ChIP-seq (seedling)
- AT5G53990, UDP-Glycosyltransferase superfamily protein: ChIP-seq (seedling)
- AT5G54030, Cysteine/Histidine-rich C1 domain family protein: ChIP-seq (seedling)
- UF3GT (AT5G54060), UDP-glucose:flavonoid 3-o-glucosyltransferase: ChIP-seq (seedling)
- AT5G54062, egg cell-secreted-like protein: ChIP-seq (seedling)
- U3D (AT5G54075), ncRNA: ChIP-seq (seedling)
- ILL3 (AT5G54140), IAA-leucine-resistant (ILR1)-like 3: ChIP-seq (seedling)
- PORA (AT5G54190), protochlorophyllide oxidoreductase A: ChIP-seq (seedling)
- PDC2 (AT5G54960), pyruvate decarboxylase-2: ChIP-seq (seedling)
- AT5G54970, uncharacterized protein: ChIP-seq (seedling)
- IAMT1 (AT5G55250), IAA carboxylmethyltransferase 1: ChIP-seq (seedling)
- AT5G55370, MBOAT (membrane bound O-acyl transferase) family protein: ChIP-seq (seedling)
- AT5G56220, P-loop containing nucleoside triphosphate hydrolases superfamily protein: ChIP-seq (seedling)
- PSL4 (AT5G56360), calmodulin-binding protein: ChIP-seq (seedling)
- AT5G56730, Insulinase (Peptidase family M16) protein: ChIP-seq (seedling)
- LUT2 (AT5G57030), Lycopene beta/epsilon cyclase protein: ChIP-seq (seedling)
- AT5G57760, uncharacterized protein: ChIP-seq (seedling)
- AT5G58090, O-Glycosyl hydrolases family 17 protein: ChIP-seq (seedling)
- AT5G58100, uncharacterized protein: ChIP-seq (seedling)
- EXO70B1 (AT5G58430), exocyst subunit exo70 family protein B1: ChIP-seq (seedling)
- TRM31 (AT5G58630), uncharacterized protein: ChIP-seq (seedling)
- AT5G58640, Selenoprotein, Rdx type: ChIP-seq (seedling)
- ftsh9 (AT5G58870), FTSH protease 9: ChIP-seq (seedling)
- MYB59 (AT5G59780), myb domain protein 59: ChIP-seq (seedling)
- AT5G60610, F-box/RNI-like superfamily protein: ChIP-seq (seedling)
- PIP2;4 (AT5G60660), plasma membrane intrinsic protein 2;4: ChIP-seq (seedling)
- AGL8 (AT5G60910), AGAMOUS-like 8: ChIP-seq (seedling)
- AT5G60940, Transducin/WD40 repeat-like superfamily protein: ChIP-seq (seedling)
- PIF7 (AT5G61270), phytochrome-interacting factor7: ChIP-seq (seedling)
- AT5G63135, transcription termination factor: ChIP-seq (seedling)
- AT5G63440, hypothetical protein (DUF167): ChIP-seq (seedling)
- AT5G63480, mediator of RNA polymerase II transcription subunit: ChIP-seq (seedling)
- AT5G63640, ENTH/VHS/GAT family protein: ChIP-seq (seedling)
- PP7 (AT5G63870), serine/threonine phosphatase 7: ChIP-seq (seedling)
- VPS20.1 (AT5G63880), SNF7 family protein: ChIP-seq (seedling)
- FCLY (AT5G63910), farnesylcysteine lyase: ChIP-seq (seedling)
- TOP3A (AT5G63920), topoisomerase 3alpha: ChIP-seq (seedling)
- RPN5B (AT5G64760), regulatory particle non-ATPase subunit 5B: ChIP-seq (seedling)
- AT5G65220, Ribosomal L29 family protein: ChIP-seq (seedling)
- RABA4a (AT5G65270), RAB GTPase homolog A4A: ChIP-seq (seedling)
- AT5G65900, DEA(D/H)-box RNA helicase family protein: ChIP-seq (seedling)
- CHY1 (AT5G65940), beta-hydroxyisobutyryl-CoA hydrolase 1: ChIP-seq (seedling)
- AT5G65960, GTP binding protein: ChIP-seq (seedling)
- AT5G66005, uncharacterized protein: ChIP-seq (seedling)
- ATSAC1B (AT5G66020), Phosphoinositide phosphatase family protein: ChIP-seq (seedling)
- AT5G66070, RING/U-box superfamily protein: ChIP-seq (seedling)
- AT5G66090, cell wall integrity/stress response component: ChIP-seq (seedling)
- LARP1b (AT5G66100), winged-helix DNA-binding transcription factor family protein: ChIP-seq (seedling)
- PAD2 (AT5G66140), proteasome alpha subunit D2: ChIP-seq (seedling)
- FNR1 (AT5G66190), ferredoxin-NADP[+]-oxidoreductase 1: ChIP-seq (seedling)
- CPK28 (AT5G66210), calcium-dependent protein kinase 28: ChIP-seq (seedling)
- AT5G66490, uncharacterized protein: ChIP-seq (seedling)
- DAR6 (AT5G66620), DA1-related protein 6: ChIP-seq (seedling)
- SDH1-1 (AT5G66760), succinate dehydrogenase 1-1: ChIP-seq (seedling)
- ALC (AT5G67110), basic helix-loop-helix (bHLH) DNA-binding superfamily protein: ChIP-seq (seedling)
- ZF1 (AT5G67450), zinc-finger protein 1: ChIP-seq (seedling)
- AT5G67490, succinate dehydrogenase assembly factor: ChIP-seq (seedling)
- FRO1 (AT5G67590), ferric reduction oxidase 1: ChIP-seq (seedling)
- ESP (AT4G22970), separase: ChIP-seq (seedling), FunTFBS, motif, motif_CE
- AT1G77405, Pentatricopeptide repeat (PPR) superfamily protein: ChIP-seq (seedling), FunTFBS, motif, motif_CE, motif_DGF (seed coat)
- AT1G02110, bZIP domain class transcription factor (DUF630 and DUF632): ChIP-seq (seedling), motif
- AT1G44820, Peptidase M20/M25/M40 family protein: ChIP-seq (seedling), motif
- AT1G56085, Cyclophilin: ChIP-seq (seedling), motif
- ARPC3 (AT1G60430), actin-related protein C3: ChIP-seq (seedling), motif
- RALFL6 (AT1G60625), RALF-like 6: ChIP-seq (seedling), motif
- AT1G72250, Di-glucose binding protein with Kinesin motor domain-containing protein: ChIP-seq (seedling), motif
- CLASP (AT2G20190), CLIP-associated protein: ChIP-seq (seedling), motif
- COR15B (AT2G42530), cold regulated 15b: ChIP-seq (seedling), motif
- AT2G43235, phosphoribosylformylglycinamidine synthase: ChIP-seq (seedling), motif
- AT3G02630, Plant stearoyl-acyl-carrier-protein desaturase family protein: ChIP-seq (seedling), motif
- AT3G04490, exportin-4 protein: ChIP-seq (seedling), motif
- AT3G29580, MATH domain/coiled-coil protein: ChIP-seq (seedling), motif
- AT3G46880, uncharacterized protein: ChIP-seq (seedling), motif
- AT4G18460, D-Tyr-tRNA(Tyr) deacylase family protein: ChIP-seq (seedling), motif
- RING1 (AT5G10380), RING/U-box superfamily protein: ChIP-seq (seedling), motif
- AT5G16220, Octicosapeptide/Phox/Bem1p family protein: ChIP-seq (seedling), motif
- APO3 (AT5G61930), APO RNA-binding protein (DUF794): ChIP-seq (seedling), motif
- AT5G61940, Ubiquitin carboxyl-terminal hydrolase-related protein: ChIP-seq (seedling), motif
- AT1G25240, ENTH/VHS/GAT family protein: ChIP-seq (seedling), motif, motif_CE
- RALFL4 (AT1G28270), ralf-like 4: ChIP-seq (seedling), motif, motif_CE
- RBL5 (AT1G52580), RHOMBOID-like protein 5: ChIP-seq (seedling), motif, motif_CE
- AT2G40650, PRP38 family protein: ChIP-seq (seedling), motif, motif_CE
- AT5G15802, chaperone: ChIP-seq (seedling), motif, motif_CE
- AT5G60310, Concanavalin A-like lectin protein kinase family protein: ChIP-seq (seedling), motif, motif_CE
- AT2G17540, uncharacterized protein: ChIP-seq (seedling), motif, motif_CE, motif_DGF (seed coat)
- AT3G09060, Pentatricopeptide repeat (PPR) superfamily protein: ChIP-seq (seedling), motif, motif_CE, motif_DGF (seed coat)
- AT5G14980, alpha/beta-Hydrolases superfamily protein: ChIP-seq (seedling), motif, motif_CE, motif_DGF (seed coat)
- OPT1 (AT5G55930), oligopeptide transporter 1: ChIP-seq (seedling), motif, motif_CE, motif_DGF (seed coat)
- AT4G22380, Ribosomal protein L7Ae/L30e/S12e/Gadd45 family protein: ChIP-seq (seedling), motif, motif_CE, motif_DGF (seedling)
- AT1G06650, 2-oxoglutarate (2OG) and Fe(II)-dependent oxygenase superfamily protein: ChIP-seq (seedling), motif, motif_DGF (root non hair)
- PROPEP2 (AT5G64890), elicitor peptide 2 precursor: ChIP-seq (seedling), motif, motif_DGF (root non hair)
- AT1G03520, Core-2/I-branching beta-1,6-N-acetylglucosaminyltransferase family protein: ChIP-seq (seedling), motif, motif_DGF (seed coat)
- AT1G19750, Transducin/WD40 repeat-like superfamily protein: ChIP-seq (seedling), motif, motif_DGF (seed coat)
- AT1G34418, ncRNA: ChIP-seq (seedling), motif, motif_DGF (seed coat)
- AT1G71760, uncharacterized protein: ChIP-seq (seedling), motif, motif_DGF (seed coat)
- AT2G14460, uncharacterized protein: ChIP-seq (seedling), motif, motif_DGF (seed coat)
- AT2G16870, Disease resistance protein (TIR-NBS-LRR class) family: ChIP-seq (seedling), motif, motif_DGF (seed coat)
- AT2G44630, Galactose oxidase/kelch repeat superfamily protein: ChIP-seq (seedling), motif, motif_DGF (seed coat)
- AT2G44640, TRIGALACTOSYLDIACYLGLYCEROL-like protein: ChIP-seq (seedling), motif, motif_DGF (seed coat)
- HMG (AT3G28730), high mobility group: ChIP-seq (seedling), motif, motif_DGF (seed coat)
- AT3G60440, Phosphoglycerate mutase family protein: ChIP-seq (seedling), motif, motif_DGF (seed coat)
- AT4G28070, AFG1-like ATPase family protein: ChIP-seq (seedling), motif, motif_DGF (seed coat)
- AT5G04610, S-adenosyl-L-methionine-dependent methyltransferases superfamily protein: ChIP-seq (seedling), motif, motif_DGF (seed coat)
- SDG40 (AT5G17240), SET domain group 40: ChIP-seq (seedling), motif, motif_DGF (seed coat)
- AT5G35930, AMP-dependent synthetase and ligase family protein: ChIP-seq (seedling), motif, motif_DGF (seed coat)
- EMB3012 (AT5G40480), embryo defective 3012: ChIP-seq (seedling), motif, motif_DGF (seed coat)
- AT5G50970, transducin family protein / WD-40 repeat family protein: ChIP-seq (seedling), motif, motif_DGF (seed coat)
- AT5G61950, Ubiquitin carboxyl-terminal hydrolase-related protein: ChIP-seq (seedling), motif, motif_DGF (seed coat)
- DIT2.1 (AT5G64290), dicarboxylate transport 2.1: ChIP-seq (seedling), motif, motif_DGF (seed coat)
- FAC19 (AT1G13800), Tetratricopeptide repeat (TPR)-like superfamily protein: ChIP-seq (seedling), motif, motif_DGF (seedling)
- AT1G13810, Restriction endonuclease, type II-like superfamily protein: ChIP-seq (seedling), motif, motif_DGF (seedling)
- AT1G18745, ncRNA: ChIP-seq (seedling), motif, motif_DGF (seedling)
- AGL65 (AT1G18750), AGAMOUS-like 65: ChIP-seq (seedling), motif, motif_DGF (seedling)
- AT1G62914, pentatricopeptide (PPR) repeat-containing protein: ChIP-seq (seedling), motif, motif_DGF (seedling)
- FES1 (AT2G33835), Zinc finger C-x8-C-x5-C-x3-H type family protein: ChIP-seq (seedling), motif, motif_DGF (seedling)
- ARP6 (AT3G33520), actin-related protein 6: ChIP-seq (seedling), motif, motif_DGF (seedling)
- AT3G44190, FAD/NAD(P)-binding oxidoreductase family protein: ChIP-seq (seedling), motif, motif_DGF (seedling)
- RPL9 (AT3G44890), ribosomal protein L9: ChIP-seq (seedling), motif, motif_DGF (seedling)
- AT4G02030, Vps51/Vps67 family (components of vesicular transport) protein: ChIP-seq (seedling), motif, motif_DGF (seedling)
- AT4G29690, Alkaline-phosphatase-like family protein: ChIP-seq (seedling), motif, motif_DGF (seedling)

Regulon: MYBR1 regulon
Regulator gene: AT5G67300, myb domain protein r1
